SAD-128
Cavia porcellus, Comparative Toxicogenomics Database, MeSH C016845

Interactions in context:
- SAD-128 affects the reaction [Sarin results in decreased activity of ACHE protein] (PMID 19778239)
